Organism: Homo sapiens

Regulation collected from pathway and interaction resources:
1. AR (Androgen receptor) regulates transcription of [this gene product] [HTRIdb; PMID 20610535]
2. hsa-miR-136 targets the mRNA of [this gene product] [miRTarBase; PMID 35958507]
3. Binding partners, no direction known: CHRD [HINT, HPRD, SPIKE; PMID 11260715, 33961781, 16713569]

Intercellular roles and location: ecm, extracellular, intracellular, ligand regulator, secreted

Target: TWSG1
Identifier: Q9GZX9
Protein name: Twisted gastrulation protein homolog 1